CGAS-STING signaling in female reproductive system diseases
The cGAS-STING pathway and female reproductive system diseases. Ruijie Li, et al. Front Immunol. 2024;15(NA). PMC11496054, F2

The cGAS-STING signaling in female reproductive system diseases. (By Figdraw) (A) Hypoxia of adenomyosis lesions triggers overactivation of mitochondrial autophagy, leading to mitochondrial structural and functional dysfunction and the release of mtDNA into the cytoplasm, thereby activating the cGAS-STING signaling pathway and producing IFN1 through the STING-TBK-1-IRF3 axis to persistently activate the inflammatory response. (B) Cytosolic DNA promotes cGAS-STING signaling to enhance the migration and invasion capacity of HESCs by upregulating autophagy, thus promoting the growth of ectopic endometrium; and to promote chronic inflammation in the ectopic endometrium through high expression in HEECs. (C) HPV E7 proteins bind to STING to block its signaling and selectively inhibit STING-triggered NF-κB activation; HPV E2 proteins reduce STING and IFN-κ transcription and their downstream target genes. (D) β-estradiol-ERα recruited HDAC3 and induced the deacetylation of histone 3 lysine 4 by binding to the STING promoter, thereby reducing the expression of STING.POLE mutation leads to genomic instability and increased DNA damage, upregulates cytoplasmic DNA, triggers cGAS, and initiates downstream signaling. (E) Cancer cells deubiquitinate and inactivate STING by upregulating deubiquitinating enzyme USP35. Overexpression of SETDB1-TRIM28 leads to reduced micronuclei formation, thereby inactivating the cGAS-STING pathway

Candidate Homo sapiens genes, from OCR of the figure and alias matching: HDAC3, POLE, CGAS, USP35, SETDB1, TRIM28, TBK1, IRF3
